# C1b-C1y:*-O2x:C1z+O1a-C1y+O1a; C1z-C1y:O2x-*:C1b+C1y+O1a-C1y+C1y+O1a; O1a-O2x:*-C1y:C1y-C1y; O2x-O1a:C1z-*:C1x-C1b
KEGG reaction class RC00442 (atom-type changes at the reaction centre, the different atoms and the matched atoms)

[Substrate-product pairs]
  D-Ribose / D-Ribulose

[Reactions]
  D-Ribose <=> D-Ribulose (R01081)
